Adenosylcobalamin biosynthesis in Vibrio cholerae serotype O1 (strain ATCC 39315 / El Tor Inaba N16961)

Class: Cofactor biosynthesis

Member: Cobyric acid synthase, gene cobQ (VC_A0727), UniProt Q9KLL6
  Function: Catalyzes amidations at positions B, D, E, and G on adenosylcobyrinic A,C-diamide. NH(2) groups are provided by glutamine, and one molecule of ATP is hydrogenolyzed for each amidation.
  Evidence for the pathway: by sequence model

Sub-pathway: adenosylcobalamin from cob(II)yrinate a,c-diamide
Step 7 of 7: Adenosylcobinamide-GDP ribazoletransferase, gene cobS (VC_1238), UniProt Q9KSL8, EC 2.7.8.26
  alpha-ribazole + adenosylcob(III)inamide-GDP = adenosylcob(III)alamin + GMP + H(+) [RHEA:16049]
  alpha-ribazole 5'-phosphate + adenosylcob(III)inamide-GDP = adenosylcob(III)alamin 5'-phosphate + GMP + H(+) [RHEA:23560]
  Cofactors: Mg(2+)
  Location: Cell inner membrane; Multi-pass membrane protein
  Function: Joins adenosylcobinamide-GDP and alpha-ribazole to generate adenosylcobalamin (Ado-cobalamin). Also synthesizes adenosylcobalamin 5'-phosphate from adenosylcobinamide-GDP and alpha-ribazole 5'-phosphate.
  Evidence for the pathway: by sequence model
